Organism: Homo sapiens
Source: CollecTRI
Content: signed transcription factor to target gene interactions collected from curated and text-mined resources

Repressed targets (3):
- AFP (alpha fetoprotein): ExTRI, SIGNOR; PMID 18669658, 23776228
- FBP1 (fructose-bisphosphatase 1): ExTRI (sign from the factor's usual mode); PMID 22374165
- NFKBIA (NFKB inhibitor alpha): SIGNOR; PMID 23776228

Transcription factor: ZBTB20 (zinc finger and BTB domain containing 20)
